DLX4 (distal-less homeobox 4)
Homo sapiens, CollecTRI

Content: signed transcription factor to target gene interactions collected from curated and text-mined resources

Activated targets (3):
- TWIST1 (twist family bHLH transcription factor 1): ExTRI, NTNU curated; PMID 23091415
- FGF2 (fibroblast growth factor 2): GEREDB; PMID 17456765
- VEGFA (vascular endothelial growth factor A): ExTRI, GEREDB; PMID 16598437, 17456765, 19664474

Repressed targets (1):
- BRCA1 (BRCA1 DNA repair associated): ExTRI, TRRUST; PMID 20818429, 20877436, 21914189, 23303449

Targets with no sign in the literature, counted as activated by default (39):
- ACHE (acetylcholinesterase (Yt blood group)): ExTRI; PMID 11373277, 17546044
- NOS1 (nitric oxide synthase 1): ExTRI; PMID 12769861
- BCL2 (BCL2 apoptosis regulator): ExTRI; PMID 17854498
- IKBKE (inhibitor of nuclear factor kappa B kinase subunit epsilon): ExTRI; PMID 20304918
- TNFRSF11A (TNF receptor superfamily member 11a): ExTRI; PMID 11373277
- SPMAP2 (sperm microtubule associated protein 2): ExTRI; PMID 10421838
- MYC (MYC proto-oncogene, bHLH transcription factor): GEREDB; PMID 10402242
- PDGFA (platelet derived growth factor subunit A): ExTRI; PMID 7890673
- AXIN2 (axin 2): ExTRI; PMID 12711682
- IL7 (interleukin 7): ExTRI; PMID 8660964
- KRT5 (keratin 5): ExTRI; PMID 24280726
- RPS6KB1 (ribosomal protein S6 kinase B1): ExTRI; PMID 12781866, 21876130, 22139427
- GATA1 (GATA binding protein 1): ExTRI, GEREDB, NTNU curated; PMID 10402242
- BMP4 (bone morphogenetic protein 4): GEREDB; PMID 15581883
- VDR (vitamin D receptor): ExTRI; PMID 18485278
- CTBP1 (C-terminal binding protein 1): ExTRI; PMID 16326862, 20818429
- UBE2D3 (ubiquitin conjugating enzyme E2 D3): ExTRI; PMID 21044962
- IFNA1 (interferon alpha 1): ExTRI; PMID 17114181, 8660964
- TNF (tumor necrosis factor): ExTRI; PMID 17854498
- SECISBP2 (SECIS binding protein 2): ExTRI; PMID 19106619
- IFNB1 (interferon beta 1): ExTRI; PMID 8660964
- MIA (MIA SH3 domain containing): ExTRI; PMID 12384563
- CDH1 (cadherin 1): ExTRI; PMID 12769861
- IGFBP1 (insulin like growth factor binding protein 1): ExTRI; PMID 7678342
- ICAM1 (intercellular adhesion molecule 1): GEREDB; PMID 10781901
- EIF4E (eukaryotic translation initiation factor 4E): ExTRI; PMID 16936779, 17510394, 19481146
- TBK1 (TANK binding kinase 1): ExTRI; PMID 20304918
- WNT1 (Wnt family member 1): ExTRI; PMID 12711682
- NTRK2 (neurotrophic receptor tyrosine kinase 2): ExTRI; PMID 23697635
- OGA (O-GlcNAcase): ExTRI; PMID 15834423
- IFNG (interferon gamma): ExTRI; PMID 17114181
- CLDN7 (claudin 7): ExTRI; PMID 19277896
- TFAP2A (transcription factor AP-2 alpha): ExTRI; PMID 11373277
- RXFP2 (relaxin family peptide receptor 2): ExTRI; PMID 20877436
- ALB (albumin): ExTRI; PMID 22982313
- NLGN1 (neuroligin 1): ExTRI; PMID 23697635
- FN1 (fibronectin 1): ExTRI; PMID 10421838, 9671487
- ABCB1 (ATP binding cassette subfamily B member 1): ExTRI; PMID 17662696
- HBB (hemoglobin subunit beta): ExTRI, HTRI; PMID 11707330, 11909945, 15308321, 17133428, 18656399, 1984681
